L-tryptophan biosynthesis in Cryptococcus deneoformans (strain JEC21 / ATCC MYA-565) (Cryptococcus neoformans var. neoformans serotype D)

Class: Amino-acid biosynthesis

Sub-pathway: L-tryptophan from chorismate
Step 1 of 5: Multifunctional tryptophan biosynthesis protein, gene TRP1 (CNI00560), UniProt P0CN86, EC 4.1.3.27, 4.1.1.48, 5.3.1.24
  N-(5-phospho-beta-D-ribosyl)anthranilate = 1-(2-carboxyphenylamino)-1-deoxy-D-ribulose 5-phosphate [RHEA:21540]
  1-(2-carboxyphenylamino)-1-deoxy-D-ribulose 5-phosphate + H(+) = (1S,2R)-1-C-(indol-3-yl)glycerol 3-phosphate + CO2 + H2O [RHEA:23476]
  chorismate + L-glutamine = anthranilate + pyruvate + L-glutamate + H(+) [RHEA:21732]
  Function: Trifunctional enzyme bearing the Gln amidotransferase (GATase) domain of anthranilate synthase, indole-glycerolphosphate synthase, and phosphoribosylanthranilate isomerase activities.
Step 3 of 5: Multifunctional tryptophan biosynthesis protein, gene TRP1 (CNI00560), UniProt P0CN86, EC 4.1.3.27, 4.1.1.48, 5.3.1.24
  N-(5-phospho-beta-D-ribosyl)anthranilate = 1-(2-carboxyphenylamino)-1-deoxy-D-ribulose 5-phosphate [RHEA:21540]
  1-(2-carboxyphenylamino)-1-deoxy-D-ribulose 5-phosphate + H(+) = (1S,2R)-1-C-(indol-3-yl)glycerol 3-phosphate + CO2 + H2O [RHEA:23476]
  chorismate + L-glutamine = anthranilate + pyruvate + L-glutamate + H(+) [RHEA:21732]
  Function: Trifunctional enzyme bearing the Gln amidotransferase (GATase) domain of anthranilate synthase, indole-glycerolphosphate synthase, and phosphoribosylanthranilate isomerase activities.
Step 4 of 5: Multifunctional tryptophan biosynthesis protein, gene TRP1 (CNI00560), UniProt P0CN86, EC 4.1.3.27, 4.1.1.48, 5.3.1.24
  N-(5-phospho-beta-D-ribosyl)anthranilate = 1-(2-carboxyphenylamino)-1-deoxy-D-ribulose 5-phosphate [RHEA:21540]
  1-(2-carboxyphenylamino)-1-deoxy-D-ribulose 5-phosphate + H(+) = (1S,2R)-1-C-(indol-3-yl)glycerol 3-phosphate + CO2 + H2O [RHEA:23476]
  chorismate + L-glutamine = anthranilate + pyruvate + L-glutamate + H(+) [RHEA:21732]
